TRIM27: innate immunity interactions
Curated in InnateDB. Organism: Homo sapiens.

- AES interacts with TRIM27 (physical association). two hybrid, PMID 25416956
- BAG1 interacts with TRIM27 (physical association). two hybrid, PMID 25416956
- BMP7 interacts with TRIM27 (physical association). two hybrid, PMID 25416956
- BYSL interacts with TRIM27 (physical association). two hybrid, PMID 25416956
- CHUK physically interacts with TRIM27 (physical interaction). anti tag coimmunoprecipitation, kidney cell line, PMID 16393995; enzymatic study, PMID 16393995
- EPC1 physically interacts with TRIM27 (physical interaction). two hybrid, PMID 10976108; anti tag coimmunoprecipitation, embryonic kidney cell line, PMID 10976108
- IKBKB physically interacts with TRIM27 (physical interaction). anti tag coimmunoprecipitation, kidney cell line, PMID 16393995; enzymatic study, PMID 16393995
- IKBKE physically interacts with TRIM27 (physical interaction). anti tag coimmunoprecipitation, kidney cell line, PMID 16393995; coimmunoprecipitation, kidney cell line, PMID 16393995
- IKBKE physically interacts with TRIM27 (physical interaction). two hybrid, PMID 16393995; enzymatic study, PMID 16393995
- NOD2 interacts with TRIM27 (physical association). anti tag coimmunoprecipitation, epithelial cell, embryonic kidney cell line, PMID 22829933; affinity chromatography technology, PMID 22829933; anti bait coimmunoprecipitation, PMID 22829933; two hybrid, PMID 22829933
- Phosphorylation of TRIM27 by IKBKB (phosphorylation; IKBKB as enzyme, TRIM27 as enzyme target). in-gel kinase assay, PMID 16393995
- Phosphorylation of TRIM27 by CHUK (phosphorylation; CHUK as enzyme, TRIM27 as enzyme target). in-gel kinase assay, kidney cell line, PMID 16393995
- Phosphorylation of TRIM27 by TBK1 (phosphorylation; TBK1 as enzyme, TRIM27 as enzyme target). in-gel kinase assay, PMID 16393995
- Phosphorylation of TRIM27 by IKBKE (phosphorylation; IKBKE as enzyme, IKBKE as phospho donor, TRIM27 as enzyme target). in-gel kinase assay, PMID 16393995
- TBK1 physically interacts with TRIM27 (physical interaction). anti tag coimmunoprecipitation, kidney cell line, PMID 16393995; enzymatic study, PMID 16393995
- ZNF219 interacts with TRIM27 (physical association). anti tag coimmunoprecipitation, epithelial cell, embryonic kidney cell line, PMID 26186194
- ZNF621 interacts with TRIM27 (physical association). anti tag coimmunoprecipitation, epithelial cell, embryonic kidney cell line, PMID 26186194